LFNG (LFNG O-fucosylpeptide 3-beta-N-acetylglucosaminyltransferase)
Signalling relations curated in SPIKE. Organism: Homo sapiens.

- Upstream: SIX1 activates (+) LFNG by translational regulation [Ozaki 2004, PMID 14695375]
- Downstream: LFNG inhibits (-) NOTCH2 by glycosylation [Shimizu 2001, PMID 11346656]
- Interacts with: NOTCH1 (IP) [PMID 16713569]